H. pylori KDO-lipid A
KEGG compound C21998

[Properties]
- Formula: C92H174N3O26P
- Exact mass: 1768.2123
- Mol weight: 1769.34

[Reactions]
- 4'-Dephosphorylated 1-PEtN-KDO-lipid A + H2O <=> H. pylori KDO-lipid A + (R)-3-(Tetradecanoyloxy)hexadecanoic acid (R12204, EC 3.1.1.-)

[Pathways]
- Lipopolysaccharide biosynthesis (map00540)
- Metabolic pathways (map01100)

[Modules]
- KDO2-lipid A modification pathway (M00867)

[Classification]
- Lipids > SL  Saccharolipids > SL02 Acylaminosugar glycans

[Cross-references]
- PubChem: 384585059
